MNXR204136: reaction in the MetaNetX namespace

Reaction: ADP (MNXM40333) + dUDP (MNXM572) = dUTP (MNXM452) + AMP (MNXM728294)
Mass and charge balanced.
Compounds:
- ADP (MNXM40333; chebi:456216), C10H12N5O10P2, charge -3, SMILES NC1=NC=NC2=C1N=CN2[C@@H]1O[C@H](COP(=O)([O-])OP(=O)([O-])[O-])[C@@H](O)[C@H]1O
- dUDP (MNXM572; chebi:60471), C9H11N2O11P2, charge -3, SMILES O=C1C=CN([C@H]2C[C@H](O)[C@@H](COP(=O)([O-])OP(=O)([O-])[O-])O2)C(=O)N1
- dUTP (MNXM452; chebi:61555), C9H11N2O14P3, charge -4, SMILES O=C1C=CN([C@H]2C[C@H](O)[C@@H](COP(=O)([O-])OP(=O)([O-])OP(=O)([O-])[O-])O2)C(=O)N1
- AMP (MNXM728294; chebi:456215), C10H12N5O7P, charge -2, SMILES NC1=NC=NC2=C1N=CN2[C@@H]1O[C@H](COP(=O)([O-])[O-])[C@@H](O)[C@H]1O

The same reaction in each source database:
- VMH ADK11: AMP + dUTP => ADP + dUDP
